Organism: Homo sapiens

Complexes listed under this subunit:
1. BANF1 x2, [this subunit] [PDB; PDB:7ndy, PDB:2odg]

Subunit: EMD